Relations of Homo sapiens KIF23 in PhosphoSitePlus, through Pathway Commons

KIF23 has its phosphorylation controlled by AURKB [PMID 12689593, 15796717, 15854913, 16461284, 18220336, 18452278 and 18 more]; LATS1 [PMID 17081983, 19351860, 20363803, 21406692, 21659604, 22067460 and 6 more]; LATS2 [PMID 17081983, 19351860, 20363803, 21406692, 21659604, 22067460 and 6 more]; STK38 [PMID 17081983, 19351860, 20363803, 21406692, 21659604, 22067460 and 6 more].